Level of organisation: Cellular
Cell type: T cell
Organ: immune system
Component: process protein dephosphorylation (GO:0006470), object signal transducer and transcription activator STAT (PR:000001933), action decreased
Upstream events: Inhibition of JAK3
Downstream events: Suppression of STAT5 binding to cytokine gene promoters
Taxa (evidence): Homo sapiens (high), Mus musculus (high)
Life stages: All life stages (high)
Sex: Unspecific (high)

Name: Blockade of STAT5 phosphorylation
Key event 1716, AOP-Wiki

Part of:
- Inhibition of JAK3 leading to impairment of T-Cell Dependent Antibody Response (AOP 315, as key event)

How it works:
The STAT family of proteins regulate gene transcription upon activation. The proteins rely on cytokine signaling and a number of growth factors through the JAK/STAT pathway (Kisseleva, et al. 2002). STAT activation is regulated by phosphorylation of protein monomers at conserved tyrosine residues, followed by binding to phospho-peptide pockets and subsequent dimerization (Gianti and Zauhar 2015). STAT5 has been implicated in cell growth and differentiation. STAT5 was originally purified and cloned from mammary epithelial cells in sheep and identified as a signal transducer that confers the specific biological responses of prolactin (Wakao, et al. 1992, Xu, et al. 1996).Thus, STAT5 proteins function as signal transduction molecules in the cytoplasm and as transcription factors upon translocation to the nucleus.

How it is measured or detected:
Phosphorylation of STAT5 tyrosine can be detected by specific antibodies using several detection systems, including flow cytometry. In one study, phosphorylated STAT5 expression was measured in T lymphocytes, and MFIs were reported for each subset (Osinalde, et al. 2017). A cell-permeable non-peptidic nicotinoyl hydrazone compound selectively targets the SH2 domain of STAT5 (IC50 = 47 µM against STAT5b SH2 domain EPO peptide binding activity), with markedly less recognition of the SH2 domain of STAT1, STAT3, or Lck (IC50 >500 µM). The compound was reported to inhibit IFN-α-stimulated STAT5 tyrosine phosphorylation in Daudi cells, with no effect on STAT1 or STAT3 (Muller, et al. 2008).
Tyrosine phosphorylation of STAT5 induced by IL-2 has been analyzed using an anti-STAT5 antibody. In the study, this antibody immunoprecipitated STAT5 (p94 kDa). Peripheral blood lymphocytes were untreated (control) or treated with IL-2, IL-4, or IL-15 for 15 min. The extracts were incubated with biotinylated oligonucleotide bound to streptavidin-coated agarose. The agarose beads were washed and the eluted protein was immunoblotted with an antibody to STAT5 (Stahl, et al. 1994).
Other authors described the inhibition of JAK3 kinase activity by PF-06651600, followed by inhibition of the phosphorylation of STAT5 elicited by IL-2, IL-4, IL-7, and IL-15 with IC50 values of 244, 340, 407, and 266 nM, respectively (Telliez, et al. 2016).
Pimozide is a specific inhibitor of STAT5 phosphorylation. Pimozide decreased the survival of chronic myelogenous leukemia cells resistant to kinase inhibitors (Nelson, et al. 2011). IL-2 markedly stimulated STAT5 phosphorylation in PBMCs from patients with chronic kidney disease (CKD). Pretreatment with pimozide (3 µM) dramatically suppressed IL-2-induced STAT5 phosphorylation, indicating that it is a potent blocker of IL-2-stimulated STAT5 phosphorylation in PBMCs from CKD patients.

Taxonomic applicability:
STAT5 is expressed in hematopoietic cells, including T cells and B cells from humans, rodents, and other mammalian species (Thibault, et al. 2016).

References:
Gianti E, Zauhar RJ. 2015. An SH2 domain model of STAT5 in complex with phospho-peptides define "STAT5 Binding Signatures". J Comput Aided Mol Des 29:451-470. DOI: 10.1007/s10822-015-9835-6.
Kisseleva T, Bhattacharya S, Braunstein J, Schindler CW. 2002. Signaling through the JAK/STAT pathway, recent advances and future challenges. Gene 285:1-24.
Muller J, Sperl B, Reindl W, Kiessling A, Berg T. 2008. Discovery of chromone-based inhibitors of the transcription factor STAT5. Chembiochem 9:723-727. DOI: 10.1002/cbic.200700701.
Nelson EA, Walker SR, Weisberg E, Bar-Natan M, Barrett R, Gashin LB, Terrell S, Klitgaard JL, Santo L, Addorio MR, Ebert BL, Griffin JD, Frank DA. 2011. The STAT5 inhibitor pimozide decreases survival of chronic myelogenous leukemia cells resistant to kinase inhibitors. Blood 117:3421-3429. DOI: 10.1182/blood-2009-11-255232
blood-2009-11-255232 [pii].
Osinalde N, Sanchez-Quiles V, Blagoev B, Kratchmarova I. 2017. Data on interleukin (IL)-2- and IL-15-dependent changes in IL-2Rbeta and IL-2Rgamma complexes. Data Brief 11:499-506. DOI: 10.1016/j.dib.2017.02.030.
Stahl N, Boulton TG, Farruggella T, Ip NY, Davis S, Witthuhn BA, Quelle FW, Silvennoinen O, Barbieri G, Pellegrini S, et al. 1994. Association and activation of Jak-Tyk kinases by CNTF-LIF-OSM-IL-6 beta receptor components. Science 263:92-95.
Telliez JB, Dowty ME, Wang L, Jussif J, Lin T, Li L, Moy E, Balbo P, Li W, Zhao Y, Crouse K, Dickinson C, Symanowicz P, Hegen M, Banker ME, Vincent F, Unwalla R, Liang S, Gilbert AM, Brown MF, Hayward M, Montgomery J, Yang X, Bauman J, Trujillo JI, Casimiro-Garcia A, Vajdos FF, Leung L, Geoghegan KF, Quazi A, Xuan D, Jones L, Hett E, Wright K, Clark JD, Thorarensen A. 2016. Discovery of a JAK3-Selective Inhibitor: Functional Differentiation of JAK3-Selective Inhibition over pan-JAK or JAK1-Selective Inhibition. ACS Chem Biol 11:3442-3451. DOI: 10.1021/acschembio.6b00677.
Thibault G, Paintaud G, Legendre C, Merville P, Coulon M, Chasseuil E, Ternant D, Rostaing L, Durrbach A, Di Giambattista F, Buchler M, Lebranchu Y. 2016. CD25 blockade in kidney transplant patients randomized to standard-dose or high-dose basiliximab with cyclosporine, or high-dose basiliximab in a calcineurin inhibitor-free regimen. Transpl Int 29:184-195. DOI: 10.1111/tri.12688.
Wakao H, Schmitt-Ney M, Groner B. 1992. Mammary gland-specific nuclear factor is present in lactating rodent and bovine mammary tissue and composed of a single polypeptide of 89 kDa. J Biol Chem 267:16365-16370.
Xu BC, Wang X, Darus CJ, Kopchick JJ. 1996. Growth hormone promotes the association of transcription factor STAT5 with the growth hormone receptor. J Biol Chem 271:19768-19773.